L-cysteine = D-cysteine
Rhea reaction RHEA:59272

Participants:
- L-cysteine [L-cysteine zwitterion]: CHEBI:35235; formula C3H7NO2S, charge 0; SMILES [NH3+][C@@H](CS)C(=O)[O-]
- D-cysteine [D-cysteine zwitterion]: CHEBI:35236; formula C3H7NO2S, charge 0; SMILES [NH3+][C@H](CS)C(=O)[O-]
Reaction SMILES (left to right): [NH3+][C@@H](CS)C(=O)[O-]>>[NH3+][C@H](CS)C(=O)[O-]
Status: approved, chemically balanced.
Gene Ontology function: GO:0047661 amino-acid racemase activity
Cross-references: KEGG R00903
Specific form of: an L-alpha-amino acid = a D-alpha-amino acid (RHEA:18317)

Enzymes curated in Swiss-Prot (2 proteins, 2 organisms):
- Aeromonas hydrophila subsp. hydrophila (strain ATCC 7966 / DSM 30187 / BCRC 13018 / CCUG 14551 / JCM 1027 / KCTC 2358 / NCIMB 9240 / NCTC 8049): bsr, Broad specificity amino-acid racemase (A0KLG5; experimental; PMID:24419381)
- Vibrio cholerae serotype O1 (strain ATCC 39315 / El Tor Inaba N16961): bsrV, Broad specificity amino-acid racemase (Q9KSE5; experimental; PMID:24419381)

Literature: PMID:24419381
